Organism: Homo sapiens

Steps (the source gives no order; links and order are inferred where one step's product is used by another):

(1) Complex assembly
ErbB4/ErbB2/neuregulin 1 beta {active} [integral to membrane] -> erbB2 [integral to membrane] + neuregulin 1 beta (NRG1) + ErbB4 m80 {active, O4'-phospho-L-tyrosine at 1035, O4'-phospho-L-tyrosine at 1056, O4'-phospho-L-tyrosine at 1128, O4'-phospho-L-tyrosine at 1188, O4'-phospho-L-tyrosine at 1242} [integral to membrane] + ErbB4 ectodomain [extracellular region]
Enzyme or catalyst: TACE (ADAM17) {active}
Where:
  ErbB4/ErbB2/neuregulin 1 beta {active} = complex of ErbB4 {O4'-phospho-L-tyrosine}, neuregulin 1 beta (NRG1), erbB2 {O4'-phospho-L-tyrosine}
Evidence (PubMed): 9685416, 10744726, 15746097
Followed by: step 3, step 7

(2) Complex assembly
ErbB4/ErbB4/neuregulin 1 beta/neuregulin 1 beta {active, form 2} [integral to membrane] -> 2 neuregulin 1 beta (NRG1) + 2 ErbB4 m80 {active, O4'-phospho-L-tyrosine at 1035, O4'-phospho-L-tyrosine at 1056, O4'-phospho-L-tyrosine at 1128, O4'-phospho-L-tyrosine at 1188, O4'-phospho-L-tyrosine at 1242} [integral to membrane] + 2 ErbB4 ectodomain [extracellular region]
Enzyme or catalyst: TACE (ADAM17) {active}
Where:
  ErbB4/ErbB4/neuregulin 1 beta/neuregulin 1 beta {active, form 2} = complex of 2 neuregulin 1 beta (NRG1), 2 ErbB4 {O4'-phospho-L-tyrosine at 1035, O4'-phospho-L-tyrosine at 1056, O4'-phospho-L-tyrosine at 1128, O4'-phospho-L-tyrosine at 1188, O4'-phospho-L-tyrosine at 1242}
Evidence (PubMed): 9685416, 10744726
Followed by: step 3, step 7

(3)
ErbB4 m80 {active, O4'-phospho-L-tyrosine at 1035, O4'-phospho-L-tyrosine at 1056, O4'-phospho-L-tyrosine at 1128, O4'-phospho-L-tyrosine at 1188, O4'-phospho-L-tyrosine at 1242} [integral to membrane] -> E4ICDs (ERBB4) {active, O4'-phospho-L-tyrosine at 1035, O4'-phospho-L-tyrosine at 1056, O4'-phospho-L-tyrosine at 1128, O4'-phospho-L-tyrosine at 1188, O4'-phospho-L-tyrosine at 1242} [cytoplasm]
Enzyme or catalyst: Gamma Secretase {active}
Evidence (PubMed): 12454007, 11679632, 15746097
Followed by: step 23, step 13, step 12, step 14, step 11, step 15, step 9, step 4, step 16

(4) Transport
E4ICDs (ERBB4) {active, O4'-phospho-L-tyrosine at 1035, O4'-phospho-L-tyrosine at 1056, O4'-phospho-L-tyrosine at 1128, O4'-phospho-L-tyrosine at 1188, O4'-phospho-L-tyrosine at 1242} [cytoplasm] -> E4ICDs (ERBB4) {active, O4'-phospho-L-tyrosine at 1035, O4'-phospho-L-tyrosine at 1056, O4'-phospho-L-tyrosine at 1128, O4'-phospho-L-tyrosine at 1188, O4'-phospho-L-tyrosine at 1242} [nucleus]
Evidence (PubMed): 16815842
Followed by: step 5, step 8

(5) Gene expression
Product: WWP1
Positive regulators: E4ICDs (ERBB4) {active, O4'-phospho-L-tyrosine at 1035, O4'-phospho-L-tyrosine at 1056, O4'-phospho-L-tyrosine at 1128, O4'-phospho-L-tyrosine at 1188, O4'-phospho-L-tyrosine at 1242} [nucleus]
Evidence (PubMed): 19047365
Followed by: step 6, step 7

(6)
ErbB4/ErbB4/neuregulin 1 beta/neuregulin 1 beta {active, form 2} -> ErbB4/ErbB4/neuregulin 1 beta/neuregulin 1 beta {active, form 1}
Takes place in: integral to membrane
Enzyme or catalyst: WWP1
Where:
  ErbB4/ErbB4/neuregulin 1 beta/neuregulin 1 beta {active, form 1} = complex of 2 ErbB4 {ubiquitination, O4'-phospho-L-tyrosine at 1035, O4'-phospho-L-tyrosine at 1056, O4'-phospho-L-tyrosine at 1128, O4'-phospho-L-tyrosine at 1188, O4'-phospho-L-tyrosine at 1242}, 2 neuregulin 1 beta (NRG1)
Evidence (PubMed): 19047365
Followed by: step 30

(7)
ErbB4 m80 {active, O4'-phospho-L-tyrosine at 1035, O4'-phospho-L-tyrosine at 1056, O4'-phospho-L-tyrosine at 1128, O4'-phospho-L-tyrosine at 1188, O4'-phospho-L-tyrosine at 1242} -> ErbB4 m80 {active, ubiquitination, O4'-phospho-L-tyrosine at 1035, O4'-phospho-L-tyrosine at 1056, O4'-phospho-L-tyrosine at 1128, O4'-phospho-L-tyrosine at 1188, O4'-phospho-L-tyrosine at 1242}
Takes place in: integral to membrane
Enzyme or catalyst: WWP1
Evidence (PubMed): 19047365

(8) Complex assembly
E4ICDs (ERBB4) {active, O4'-phospho-L-tyrosine at 1035, O4'-phospho-L-tyrosine at 1056, O4'-phospho-L-tyrosine at 1128, O4'-phospho-L-tyrosine at 1188, O4'-phospho-L-tyrosine at 1242} + ETO2 (CBFA2T3) {active} -> E4ICDs/ETO2
Takes place in: nucleus
Where:
  E4ICDs/ETO2 = complex of ETO2 (CBFA2T3) {inactive}, E4ICDs (ERBB4) {active, O4'-phospho-L-tyrosine at 1035, O4'-phospho-L-tyrosine at 1056, O4'-phospho-L-tyrosine at 1128, O4'-phospho-L-tyrosine at 1188, O4'-phospho-L-tyrosine at 1242}
Evidence (PubMed): 16815842

(9) Complex assembly
TAB2 + NCOR1 + E4ICDs (ERBB4) {active, O4'-phospho-L-tyrosine at 1035, O4'-phospho-L-tyrosine at 1056, O4'-phospho-L-tyrosine at 1128, O4'-phospho-L-tyrosine at 1188, O4'-phospho-L-tyrosine at 1242} [cytoplasm] -> E4ICDs/TAB2/NCoR1 [cytoplasm]
Where:
  E4ICDs/TAB2/NCoR1 = complex of NCOR1, E4ICDs (ERBB4) {O4'-phospho-L-tyrosine at 1035, O4'-phospho-L-tyrosine at 1056, O4'-phospho-L-tyrosine at 1128, O4'-phospho-L-tyrosine at 1188, O4'-phospho-L-tyrosine at 1242}, TAB2
Evidence (PubMed): 17018285
Followed by: step 10

(10) Transport
E4ICDs/TAB2/NCoR1 [cytoplasm] -> E4ICDs/TAB2/NCoR1 [nucleus]
Evidence (PubMed): 17018285
Followed by: glial cell differentiation

(11) Complex assembly
WWOX + E4ICDs (ERBB4) {active, O4'-phospho-L-tyrosine at 1035, O4'-phospho-L-tyrosine at 1056, O4'-phospho-L-tyrosine at 1128, O4'-phospho-L-tyrosine at 1188, O4'-phospho-L-tyrosine at 1242} -> WWOX/E4ICDs
Takes place in: cytoplasm
Where:
  WWOX/E4ICDs = complex of WWOX, E4ICDs (ERBB4) {active, O4'-phospho-L-tyrosine at 1035, O4'-phospho-L-tyrosine at 1056, O4'-phospho-L-tyrosine at 1128, O4'-phospho-L-tyrosine at 1188, O4'-phospho-L-tyrosine at 1242}
Evidence (PubMed): 16061658
Followed by: step 12

(12) Transport
YAP1 [cytoplasm] -> YAP1 [nucleus]
Enzyme or catalyst: E4ICDs (ERBB4) {active, O4'-phospho-L-tyrosine at 1035, O4'-phospho-L-tyrosine at 1056, O4'-phospho-L-tyrosine at 1128, O4'-phospho-L-tyrosine at 1188, O4'-phospho-L-tyrosine at 1242} [cytoplasm]
Inhibitors (-): WWOX/E4ICDs [cytoplasm]
Evidence (PubMed): 12807903

(13) Transport
YAP65 (YAP1) [cytoplasm] -> YAP65 (YAP1) [nucleus]
Enzyme or catalyst: E4ICDs (ERBB4) {active, O4'-phospho-L-tyrosine at 1035, O4'-phospho-L-tyrosine at 1056, O4'-phospho-L-tyrosine at 1128, O4'-phospho-L-tyrosine at 1188, O4'-phospho-L-tyrosine at 1242} [cytoplasm]
Evidence (PubMed): 15023535

(14)
E4ICDs (ERBB4) {active, O4'-phospho-L-tyrosine at 1035, O4'-phospho-L-tyrosine at 1056, O4'-phospho-L-tyrosine at 1128, O4'-phospho-L-tyrosine at 1188, O4'-phospho-L-tyrosine at 1242} -> E4ICDs (ERBB4) {active, ubiquitination, O4'-phospho-L-tyrosine at 1035, O4'-phospho-L-tyrosine at 1056, O4'-phospho-L-tyrosine at 1128, O4'-phospho-L-tyrosine at 1188, O4'-phospho-L-tyrosine at 1242}
Takes place in: cytoplasm
Enzyme or catalyst: ITCH {active}
Evidence (PubMed): 17463226, 9362517

(15)
E4ICDs (ERBB4) {active, O4'-phospho-L-tyrosine at 1035, O4'-phospho-L-tyrosine at 1056, O4'-phospho-L-tyrosine at 1128, O4'-phospho-L-tyrosine at 1188, O4'-phospho-L-tyrosine at 1242} -> E4ICDs (ERBB4) {active, ubiquitination, O4'-phospho-L-tyrosine at 1035, O4'-phospho-L-tyrosine at 1056, O4'-phospho-L-tyrosine at 1128, O4'-phospho-L-tyrosine at 1188, O4'-phospho-L-tyrosine at 1242}
Takes place in: cytoplasm
Enzyme or catalyst: NEDD4
Evidence (PubMed): 19193720

(16) Transport
E4ICDs (ERBB4) {active, O4'-phospho-L-tyrosine at 1035, O4'-phospho-L-tyrosine at 1056, O4'-phospho-L-tyrosine at 1128, O4'-phospho-L-tyrosine at 1188, O4'-phospho-L-tyrosine at 1242} [cytoplasm] -> E4ICDs (ERBB4) {active, O4'-phospho-L-tyrosine at 1035, O4'-phospho-L-tyrosine at 1056, O4'-phospho-L-tyrosine at 1128, O4'-phospho-L-tyrosine at 1188, O4'-phospho-L-tyrosine at 1242} [lysosome]
Evidence (PubMed): 19193720

(17) Complex assembly
ErbB4 CYT2/ErbB4 CYT2/neuregulin 1 beta/neuregulin 1 beta {active, form 2} [integral to membrane] -> 2 neuregulin 1 beta (NRG1) + 2 ErbB4 CYT2 m80 {active, O4'-phospho-L-tyrosine at 1035, O4'-phospho-L-tyrosine at 1128, O4'-phospho-L-tyrosine at 1188, O4'-phospho-L-tyrosine at 1242} [integral to membrane] + 2 ErbB4 ectodomain [extracellular region]
Enzyme or catalyst: TACE (ADAM17) {active}
Where:
  ErbB4 CYT2/ErbB4 CYT2/neuregulin 1 beta/neuregulin 1 beta {active, form 2} = complex of neuregulin 1 beta (NRG1), neuregulin 1 beta (NRG1), 2 ErbB4 CYT2 {O4'-phospho-L-tyrosine at 1035, O4'-phospho-L-tyrosine at 1128, O4'-phospho-L-tyrosine at 1188, O4'-phospho-L-tyrosine at 1242}
Evidence (PubMed): 17486069
Followed by: step 18

(18)
ErbB4 CYT2 m80 {active, O4'-phospho-L-tyrosine at 1035, O4'-phospho-L-tyrosine at 1128, O4'-phospho-L-tyrosine at 1188, O4'-phospho-L-tyrosine at 1242} [integral to membrane] -> E4ICDs CYT2 (ERBB4) {active, O4'-phospho-L-tyrosine at 1035, O4'-phospho-L-tyrosine at 1128, O4'-phospho-L-tyrosine at 1188, O4'-phospho-L-tyrosine at 1242} [cytoplasm]
Enzyme or catalyst: Gamma Secretase {active}
Evidence (PubMed): 17486069
Followed by: step 19, step 24

(19) Transport
E4ICDs CYT2 (ERBB4) {active, O4'-phospho-L-tyrosine at 1035, O4'-phospho-L-tyrosine at 1128, O4'-phospho-L-tyrosine at 1188, O4'-phospho-L-tyrosine at 1242} [cytoplasm] -> E4ICDs CYT2 (ERBB4) {active, O4'-phospho-L-tyrosine at 1035, O4'-phospho-L-tyrosine at 1128, O4'-phospho-L-tyrosine at 1188, O4'-phospho-L-tyrosine at 1242} [nucleus]
Evidence (PubMed): 16815842, 15985438
Followed by: step 20

(20)
MDM2 -> MDM2 {active, O-phospho-L-serine at 166, O-phospho-L-serine at 186}
Takes place in: nucleus
Enzyme or catalyst: E4ICDs CYT2 (ERBB4) {active, O4'-phospho-L-tyrosine at 1035, O4'-phospho-L-tyrosine at 1128, O4'-phospho-L-tyrosine at 1188, O4'-phospho-L-tyrosine at 1242}
Evidence (PubMed): 15985438

(21)
STAT5A -> STAT5A {O-phospho-L-serine at 127, O-phospho-L-serine at 128, O-phospho-L-serine at 779}
Enzyme or catalyst: ErbB4/ErbB4/neuregulin 1 beta/neuregulin 1 beta {active, form 2} [integral to membrane]
Evidence (PubMed): 10508857, 15863494
Followed by: step 22

(22) Complex assembly
2 STAT5A {O-phospho-L-serine at 127, O-phospho-L-serine at 128, O-phospho-L-serine at 779} -> STAT5A (dimer) {active, form 2} [cytoplasm]
Where:
  STAT5A (dimer) {active, form 2} = complex of 2 STAT5A {O-phospho-L-serine at 127, O-phospho-L-serine at 128, O4'-phospho-L-tyrosine at 694, O-phospho-L-serine at 780}
Evidence (PubMed): 15863494
Followed by: step 23, step 24

(23) Transport
STAT5A (dimer) {active, form 2} [cytoplasm] -> STAT5A (dimer) {active, form 2} [nucleus]
Enzyme or catalyst: E4ICDs (ERBB4) {active, O4'-phospho-L-tyrosine at 1035, O4'-phospho-L-tyrosine at 1056, O4'-phospho-L-tyrosine at 1128, O4'-phospho-L-tyrosine at 1188, O4'-phospho-L-tyrosine at 1242} [cytoplasm]
Evidence (PubMed): 15534001, 15746097
Followed by: epithelial cell differentiation

(24) Transport
STAT5A (dimer) {active, form 2} [cytoplasm] -> STAT5A (dimer) {active, form 2} [nucleus]
Enzyme or catalyst: E4ICDs CYT2 (ERBB4) {active, O4'-phospho-L-tyrosine at 1035, O4'-phospho-L-tyrosine at 1128, O4'-phospho-L-tyrosine at 1188, O4'-phospho-L-tyrosine at 1242} [cytoplasm]
Evidence (PubMed): 17486069
Followed by: epithelial cell differentiation

(25) Complex assembly
ErbB4/ErbB4/HBEGF/HBEGF {active} [integral to membrane] + Prolactin receptor/Prolactin receptor/Prolactin {active} + Jak2 -> ErbB4/ErbB4/HBEGF/HBEGF/Prolactin receptor/Prolactin receptor/Prolactin/JAK2 {active} [integral to membrane]
Where:
  ErbB4/ErbB4/HBEGF/HBEGF {active} = complex of 2 ErbB4 {O4'-phospho-L-tyrosine, O4'-phospho-L-tyrosine at 1056}, 2 HBEGF
  Prolactin receptor/Prolactin receptor/Prolactin {active} = complex of Prolactin (PRL), 2 Prolactin Receptor (PRLR) {active}
  ErbB4/ErbB4/HBEGF/HBEGF/Prolactin receptor/Prolactin receptor/Prolactin/JAK2 {active} = complex of Prolactin (PRL), 2 ErbB4 {O4'-phospho-L-tyrosine, O4'-phospho-L-tyrosine at 1056}, 2 HBEGF, 2 Prolactin Receptor (PRLR), Jak2 {O4'-phospho-L-tyrosine at 1007}
Evidence (PubMed): 18653779
Followed by: step 26

(26) Complex assembly
2 STAT5A -> STAT5A (dimer) {active, form 1} [cytoplasm]
Enzyme or catalyst: ErbB4/ErbB4/HBEGF/HBEGF/Prolactin receptor/Prolactin receptor/Prolactin/JAK2 {active} [integral to membrane]
Where:
  STAT5A (dimer) {active, form 1} = complex of 2 STAT5A {O4'-phospho-L-tyrosine at 694}
Evidence (PubMed): 18653779
Followed by: step 27

(27) Transport
STAT5A (dimer) {active, form 1} [cytoplasm] -> STAT5A (dimer) {active, form 1} [nucleus]
Evidence (PubMed): 18653779, 15863494
Followed by: epithelial cell differentiation

(28)
ErbB4/ErbB4/neuregulin 1 beta/neuregulin 1 beta {active, form 2} -> ErbB4/ErbB4/neuregulin 1 beta/neuregulin 1 beta {active, form 1}
Takes place in: integral to membrane
Enzyme or catalyst: ITCH {active}
Evidence (PubMed): 18334649
Followed by: step 30

(29)
ErbB4/ErbB4/neuregulin 1 beta/neuregulin 1 beta {active, form 2} -> ErbB4/ErbB4/neuregulin 1 beta/neuregulin 1 beta {active, form 1}
Takes place in: integral to membrane
Enzyme or catalyst: LRIG1
Evidence (PubMed): 15282549, 15345710
Followed by: step 30

(30) Transport
ErbB4/ErbB4/neuregulin 1 beta/neuregulin 1 beta {active, form 1} [integral to membrane] -> ErbB4/ErbB4/neuregulin 1 beta/neuregulin 1 beta {active, form 1} [early endosome]
Evidence (PubMed): 18334649
Followed by: step 31

(31) Transport with reaction
ErbB4/ErbB4/neuregulin 1 beta/neuregulin 1 beta {active, form 1} [early endosome] -> ErbB4/ErbB4/neuregulin 1 beta/neuregulin 1 beta [lysosome]
Where:
  ErbB4/ErbB4/neuregulin 1 beta/neuregulin 1 beta = complex of 2 ErbB4 {ubiquitination, O4'-phospho-L-tyrosine at 1035, O4'-phospho-L-tyrosine at 1056, O4'-phospho-L-tyrosine at 1128, O4'-phospho-L-tyrosine at 1188, O4'-phospho-L-tyrosine at 1242}, 2 neuregulin 1 beta (NRG1)
Evidence (PubMed): 18334649

(32) Transport
ErbB4/ErbB4/neuregulin 1 beta/neuregulin 1 beta/GRB2/SHC {active, form 2} [integral to membrane] -> ErbB4/ErbB4/neuregulin 1 beta/neuregulin 1 beta/GRB2/SHC {active, form 2} [membrane raft]
Enzyme or catalyst: PSD95 (DLG4)
Where:
  ErbB4/ErbB4/neuregulin 1 beta/neuregulin 1 beta/GRB2/SHC {active, form 2} = complex of 2 neuregulin 1 beta (NRG1), SHC (SHC1) {active, O4'-phospho-L-tyrosine at 349, O4'-phospho-L-tyrosine at 350, O4'-phospho-L-tyrosine at 427}, Grb2, 2 ErbB4 {O4'-phospho-L-tyrosine at 1035, O4'-phospho-L-tyrosine at 1056, O4'-phospho-L-tyrosine at 1128, O4'-phospho-L-tyrosine at 1188, O4'-phospho-L-tyrosine at 1242}
Evidence (PubMed): 17646177, 10725395, 12716924, 10839362
Followed by: step 33

(33)
Erk1-2 -> Erk1-2-active (MAPK3) {active}
Enzyme or catalyst: ErbB4/ErbB4/neuregulin 1 beta/neuregulin 1 beta/GRB2/SHC {active, form 2} [membrane raft]
Where:
  Erk1-2 = any of Erk1 (MAPK3), Erk2 (MAPK1)
  Erk1-2-active (MAPK3) {active} = any of Erk1 (MAPK3) {active, O-phospho-L-threonine at 201, O4'-phospho-L-tyrosine at 203}, Erk2 (MAPK1) {active, O-phospho-L-threonine at 182, O4'-phospho-L-tyrosine at 184}
Evidence (PubMed): 10693928, 12716924
Followed by: neuron projection morphogenesis, cell proliferation

(34)
ErbB4 JM-B/ErbB4 JM-B/neuregulin 1 beta/neuregulin 1 beta {active, form 2} -> ErbB4 JM-B/ErbB4 JM-B/neuregulin 1 beta/neuregulin 1 beta {active, form 1}
Takes place in: integral to membrane
Enzyme or catalyst: ITCH {active}
Where:
  ErbB4 JM-B/ErbB4 JM-B/neuregulin 1 beta/neuregulin 1 beta {active, form 2} = complex of 2 neuregulin 1 beta (NRG1), 2 ErbB4 JM-B {O4'-phospho-L-tyrosine at 1035, O4'-phospho-L-tyrosine at 1056, O4'-phospho-L-tyrosine at 1128, O4'-phospho-L-tyrosine at 1188, O4'-phospho-L-tyrosine at 1242}
  ErbB4 JM-B/ErbB4 JM-B/neuregulin 1 beta/neuregulin 1 beta {active, form 1} = complex of 2 neuregulin 1 beta (NRG1), 2 ErbB4 JM-B {ubiquitination, O4'-phospho-L-tyrosine at 1035, O4'-phospho-L-tyrosine at 1056, O4'-phospho-L-tyrosine at 1128, O4'-phospho-L-tyrosine at 1188, O4'-phospho-L-tyrosine at 1242}
Evidence (PubMed): 18334649
Followed by: step 35

(35) Transport
ErbB4 JM-B/ErbB4 JM-B/neuregulin 1 beta/neuregulin 1 beta {active, form 1} [integral to membrane] -> ErbB4 JM-B/ErbB4 JM-B/neuregulin 1 beta/neuregulin 1 beta {active, form 1} [early endosome]
Evidence (PubMed): 18334649
Followed by: step 36

(36) Transport with reaction
ErbB4 JM-B/ErbB4 JM-B/neuregulin 1 beta/neuregulin 1 beta {active, form 1} [early endosome] -> ErbB4 JM-B/ErbB4 JM-B/neuregulin 1 beta/neuregulin 1 beta [lysosome]
Where:
  ErbB4 JM-B/ErbB4 JM-B/neuregulin 1 beta/neuregulin 1 beta = complex of 2 neuregulin 1 beta (NRG1), 2 ErbB4 JM-B {ubiquitination, O4'-phospho-L-tyrosine at 1035, O4'-phospho-L-tyrosine at 1056, O4'-phospho-L-tyrosine at 1128, O4'-phospho-L-tyrosine at 1188, O4'-phospho-L-tyrosine at 1242}
Evidence (PubMed): 18334649

(37) Complex assembly
2 STAT5B -> STAT5B (dimer) {active, form 1}
Takes place in: cytoplasm
Enzyme or catalyst: ErbB4/ErbB4/neuregulin 1 beta/neuregulin 1 beta {active, form 2} [integral to membrane]
Where:
  STAT5B (dimer) {active, form 1} = complex of 2 STAT5B {O4'-phospho-L-tyrosine at 699}
Evidence (PubMed): 10358079
Followed by: step 38

(38) Transport
STAT5B (dimer) {active, form 1} [cytoplasm] -> STAT5B (dimer) {active, form 1} [nucleus]
Evidence (PubMed): 10358079

(39) Complex assembly
ErbB4/ErbB4/neuregulin 1 beta/neuregulin 1 beta {active, form 2} [integral to membrane] + Fyn -> ErbB4/ErbB4/neuregulin 1 beta/neuregulin 1 beta/Fyn {active} [integral to membrane]
Where:
  ErbB4/ErbB4/neuregulin 1 beta/neuregulin 1 beta/Fyn {active} = complex of Fyn {active, O4'-phospho-L-tyrosine at 420}, 2 neuregulin 1 beta (NRG1), 2 ErbB4 {O4'-phospho-L-tyrosine at 1035, O4'-phospho-L-tyrosine at 1056, O4'-phospho-L-tyrosine at 1128, O4'-phospho-L-tyrosine at 1188, O4'-phospho-L-tyrosine at 1242}
Evidence (PubMed): 18819924, 17460065
Followed by: step 40

(40)
GRIN2B -> GRIN2B {active, O4'-phospho-L-tyrosine at 1474}
Enzyme or catalyst: ErbB4/ErbB4/neuregulin 1 beta/neuregulin 1 beta/Fyn {active} [integral to membrane]
Evidence (PubMed): 17460065

(41)
PI3K Class IA family -> PI3K Class IA family {active} [plasma membrane]
Enzyme or catalyst: ErbB4/ErbB4/neuregulin 1 beta/neuregulin 1 beta {active, form 2} [integral to membrane]
Where:
  PI3K Class IA family = any of PI3K p110-beta/p85-beta, PI3K p110-alpha/p85-beta, PI3K {form 2}, PI3K-beta, PI3K p110-beta/p55-gamma, PI3K p110-delta/p85-beta, PI3K p110-delta/p55-gamma, PI3K p110-alpha/p55-gamma, PI3K-delta
  PI3K {form 2} = complex of P110-alpha (PIK3CA), PIK3R1
  PI3K-beta = complex of PIK3R1, p110-beta (PIK3CB)
  PI3K Class IA family {active} = any of PI3K p110-beta/p85-beta, PI3K p110-alpha/p85-beta, PI3K {form 2}, PI3K-beta, PI3K p110-beta/p55-gamma, PI3K p110-delta/p85-beta, PI3K p110-delta/p55-gamma, PI3K p110-alpha/p55-gamma, PI3K-delta
Evidence (PubMed): 8617750, 10867024, 10353604

(42)
PI3K Class IA family -> PI3K Class IA family {active} [plasma membrane]
Enzyme or catalyst: ErbB4 JM-B/ErbB4 JM-B/neuregulin 1 beta/neuregulin 1 beta {active, form 2} [integral to membrane]
Evidence (PubMed): 8617750, 10722704, 18819924, 10353604

(43)
PI3K Class IA family -> PI3K Class IA family {active} [plasma membrane]
Enzyme or catalyst: ErbB4/ErbB4/neuregulin 2 beta/neuregulin 2 beta {active} [integral to membrane]
Where:
  ErbB4/ErbB4/neuregulin 2 beta/neuregulin 2 beta {active} = complex of 2 ErbB4 {O4'-phospho-L-tyrosine at 1056}, 2 neuregulin 2 beta (NRG2)
Evidence (PubMed): 8617750, 10867024

(44) Complex assembly
GRB2/SHC + ErbB4/ErbB4/neuregulin 1 beta/neuregulin 1 beta {active, form 2} [integral to membrane] -> ErbB4/ErbB4/neuregulin 1 beta/neuregulin 1 beta/GRB2/SHC {active, form 1} [integral to membrane]
Where:
  GRB2/SHC = complex of SHC (SHC1), Grb2
  ErbB4/ErbB4/neuregulin 1 beta/neuregulin 1 beta/GRB2/SHC {active, form 1} = complex of 2 neuregulin 1 beta (NRG1), SHC (SHC1) {active, O4'-phospho-L-tyrosine at 349, O4'-phospho-L-tyrosine at 350, O4'-phospho-L-tyrosine at 427}, Grb2, ErbB4 {active, O4'-phospho-L-tyrosine at 1035, O4'-phospho-L-tyrosine at 1056, O4'-phospho-L-tyrosine at 1128, O4'-phospho-L-tyrosine at 1188, O4'-phospho-L-tyrosine at 1242}, ErbB4 {O4'-phospho-L-tyrosine at 1035, O4'-phospho-L-tyrosine at 1056, O4'-phospho-L-tyrosine at 1128, O4'-phospho-L-tyrosine at 1188, O4'-phospho-L-tyrosine at 1242}
Evidence (PubMed): 10722704, 7759543, 10867024, 18721752, 15985438

(45) Complex assembly
2 ErbB4 -> ErbB4/ErbB4
Takes place in: integral to membrane
Where:
  ErbB4/ErbB4 = complex of 2 ErbB4
Evidence (PubMed): 18721752

(46)
PI3K Class IA family -> PI3K Class IA family {active} [plasma membrane]
Enzyme or catalyst: ErbB4/ErbB4/HBEGF/HBEGF {active} [integral to membrane]
Evidence (PubMed): 9135143

Genes (35): ADAM17, BTC, CBFA2T3, DLG4, ERBB2, ERBB4, EREG, FYN, GRB2, GRIN2B, HBEGF, ITCH, JAK2, LRIG1, MAPK1, MAPK3, MDM2, NCOR1, NEDD4, NRG1, NRG2, NRG3, NRG4, PIK3CA, PIK3CB, PIK3R1, PRL, PRLR, SHC1, STAT5A, STAT5B, TAB2, WWOX, WWP1, YAP1

Pathway: ErbB4 signaling events
NCI-Nature Pathway Interaction Database erbb4_pathway

Outcomes:
- apoptosis: inhibitors (-): ErbB4/ErbB2/epiregulin {active}
- apoptosis: inhibitors (-): PI3K Class IA family {active}
- apoptosis: inhibitors (-): ErbB4/ErbB4/neuregulin 3/neuregulin 3 {active}
- chemotaxis: positive regulators: PI3K Class IA family {active}
- axon guidance: positive regulators: ErbB4/ErbB4/neuregulin 1 beta/neuregulin 1 beta {active, form 2}
- epithelial cell differentiation: positive regulators: mammary epithelium
- epithelial cell differentiation: positive regulators: STAT5A (dimer) {active, form 1}
- epithelial cell differentiation: positive regulators: STAT5A (dimer) {active, form 2}
- neuron projection morphogenesis: positive regulators: Erk1-2-active (MAPK3) {active}
- glial cell differentiation: inhibitors (-): E4ICDs/TAB2/NCoR1
- heart development: positive regulators: ErbB4/ErbB4/neuregulin 1 beta/neuregulin 1 beta {active, form 2}
- dendrite morphogenesis: positive regulators: PI3K Class IA family {active}
- neural crest cell migration: positive regulators: ErbB4/ErbB2/neuregulin 1 beta {active}
- cell proliferation: positive regulators: ErbB4/ErbB4/neuregulin 1 beta/neuregulin 1 beta {active, form 2}
- cell proliferation: positive regulators: ErbB4/ErbB2/betacellulin {active}
- cell proliferation: positive regulators: ErbB4/ErbB2/neuregulin 4 {active}
- cell proliferation: positive regulators: ErbB4/ErbB2/neuregulin 1 beta {active}
- cell proliferation: positive regulators: ErbB4/ErbB4/betacellulin/betacellulin {active}
- cell proliferation: positive regulators: ErbB4/ErbB2/HBEGF {active}
- cell proliferation: positive regulators: ErbB4 CYT2/ErbB4 CYT2/neuregulin 1 beta/neuregulin 1 beta {active, form 1}